Ortholog: geranylgeranyl transferase type-2 subunit beta
KEGG ortholog K05956
Symbol: RABGGTB
EC: 2.5.1.60

Functional classification:
- KEGG Orthology (KO) > Brite Hierarchies > Protein families: metabolism > Prenyltransferases
- KEGG Orthology (KO) > Brite Hierarchies > Protein families: genetic information processing > Membrane trafficking
- Enzymes > 2. Transferases > 2.5  Transferring alkyl or aryl groups, other than methyl groups > 2.5.1  Transferring alkyl or aryl groups, other than methyl groups (only sub-subclass identified to date) > 2.5.1.60  protein geranylgeranyltransferase type II
- Prenyltransferases > Protein prenylation > Rab geranylgeranyltransferase
- Membrane trafficking > Exocytosis > Small GTPases and associated proteins > Rab associated proteins
- Membrane trafficking > Endosome - Lysosome transport > Rab GTPases and associated proteins > Rab associated proteins

Genes in model organisms:
- Homo sapiens (human): RABGGTB
- Mus musculus (house mouse): Rabggtb
- Drosophila melanogaster (fruit fly): RabGGTb
- Caenorhabditis elegans (nematode): ggtb-1
- Saccharomyces cerevisiae (budding yeast): BET2
- Arabidopsis thaliana (thale cress): RGTB2, RGTB1
- Rattus norvegicus (rat): Rabggtb
- Danio rerio (zebrafish): rabggtb
- Schizosaccharomyces pombe (fission yeast): ptb1
- Oryza sativa japonica (Japanese rice): 4346013

Cross-references:
- GO: 0004663

References:
- Farnsworth CC et al. Rab geranylgeranyl transferase catalyzes the geranylgeranylation of adjacent cysteines in the small GTPases Rab1A, Rab3A, and Rab5A. Proc Natl Acad Sci U S A 91:11963-7 (1994) PMID:7991565
